EC 4.1.1.60: stipitatonate decarboxylase

Reaction catalysed:
- stipitatonate + H2O = stipitatate + CO2
Class: Lyases (EC 4.-.-.-) > Carbon-carbon lyases (EC 4.1.-.-) > Carboxy-lyases (EC 4.1.1.-)
Rhea reactions: stipitatonate + H2O = stipitatate + CO2 (RHEA:13885)
